Biotransformation rule bt0362: 2- or 3-Hydroxypyridine -> 2,5-Dihydroxypyridine (EAWAG-BBD)

2- or 3-Carboxypyridine -> 2,5-Dihydroxypyridine
Aerobic Likelihood: Neutral
EAWAG-BBD Reaction(s):
- 6-Hydroxy-3-succinoylpyridine (Oc1ccc(cn1)C(=O)CCC([O-])=O) + H2O => Succinic semialdehyde ([O-]C(=O)CCC=O) + 2,5-Dihydroxypyridine (Oc1ccc(O)nc1); catalysed by 6-hydroxy-3-succinoylpyridine hydrolase (EC 3.7.1.-); rule bt0153: 2-Hydroxy 3 or 5-aldo/keto pyridine derivative to 2-Hydroxypyridine derivative + Carboxylate; reference: Wang SN, Liu Z, Tang HZ, Meng J, Xu P. Microbiology (2007) 153(Pt 5): 1556-65.
Comments:
This rule handles the upper substituted pyridine pathway for 2- or 3-hydroxypyridine, 2-carboxypyridine (2-picolinate), 3-carboxypyridine (nicotinate) and intermediates of nicotine degradation (Gherna et al., 1965). These compounds, and possibly others, have been found to degrade to the common metabolite, 2,5-dihydroxypyridine (Kaiser et al., 1996). 2- or 3-Hydroxypyridine and 3-carboxypyridine undergo an initial para hydroxylation to form 2,5-dihydroxypyridine and 2-hydroxy-5-carboxypyridine respectively. The latter product is subject to oxidative decarboxylation to form the 2,5-dihydroxy product. This rule also handles intermediates in this pathway.
Enzymes whose known reactions match this rule in silico (enviLink): 6-hydroxynicotinate 3-monooxygenase (EC 1.14.13.114).